# UDP-N-acetyl-D-glucosamine dehydrogenase
KEGG ortholog K13015
Symbol: wbpA
EC: 1.1.1.136

Reactions catalysed
  UDP-N-acetyl-alpha-D-glucosamine + 2 NAD+ + H2O <=> UDP-N-acetyl-2-amino-2-deoxy-D-glucuronate + 2 NADH + 2 H+ (R00421)

Pathways
  O-Antigen nucleotide sugar biosynthesis (map00541)
  Metabolic pathways (map01100)
  Biosynthesis of nucleotide sugars (map01250)

Modules
  UDP-XylNAc biosynthesis, UDP-GlcNAc => UDP-XylNAc (M01005)
  UDP-ManNAc3NAcA biosynthesis, UDP-GlcNAc => UDP-ManNAc3NAcA (M01035)

Functional classification
  Enzymes > 1. Oxidoreductases > 1.1  Acting on the CH-OH group of donors > 1.1.1  With NAD+ or NADP+ as acceptor > 1.1.1.136  UDP-N-acetylglucosamine 6-dehydrogenase

Genes in model organisms
  Pseudomonas aeruginosa PAO1: wbpA

Cross-references
  COG: COG0677
  GO: 0047004

References
  Miller WL et al. Biochemical characterization of WbpA, a UDP-N-acetyl-D-glucosamine 6-dehydrogenase involved in O-antigen biosynthesis in Pseudomonas aeruginosa PAO1. J Biol Chem 279:37551-8 (2004) doi:10.1074/jbc.M404749200
